Text mining of the figure suggests these Homo sapiens genes: ABHD4, MAG, PTPN22, TRPV1, GPR55
Text mining of the figure suggests these Mus musculus genes: Abhd4, Mag, Ptpn22, Trpv1, Gpr55

Caption: Interplay in the synthesis and actions of the 2-acylglycerols and ethanolamides derived from ARA, DHA and EPA. The major pathway for AEA production begins with N-acyltransferase (NAT) transferring ARA from phosphatidylcholine (ARA-PC) to phosphatidylethanolamine (PE) to generate N-arachidonoyl phosphatidylethanolamine (NArPE), which is followed by hydrolysis by N-acyl phosphatidylethanolamine-selective phospholipase D (NAPE-PLD) to produce AEA. Further pathways include NAPE deacylation by the α/β-hydrolase domain containing 4 (ABHD4) and either the glycerophosphoarachidonoylethanolamide produced (GP-NAPE) cleaved by phosphodiesterase (PDE) to produce AEA or lyso-NAPE is hydrolysed by lyso-NAPE-phospholipase D (PLD) directly to AEA. NAPE can also be hydrolysed by phospholipase C (NAPE-PLC) to generate phospho-anandamide (PAEA), which is dephosphorylated to AEA by phosphatases such as protein tyrosine phosphatase (PTPN22). DHEA and EPEA production from phospholipid bound DHA and EPA appears to share the same pathways. Synthesis of 2-AG occurs from phosphatidylinositol-bound ARA (ARA-PI) via phospholipase C-β (PLCβ) and production of an ARA-diacylglycerol (DAG), which is hydrolysed by diacylglycerol lipases-α to produce 2-AG. Further pathways include dephosphorylation of 2-AG-lysophosphatidic acid (2-AG-LPA) by LPA phosphatase (2-LPA-P) or via phospholipase A1 (PLA1) converting PI to 2-arachidonoyl-lyso PI (2-AG-LPI) and then to 2-AG by lyso phospholipase C (lyso-PLC). The pathways of 2-DPG and 2-EPG production are currently unknown. 2-AG and AEA act at CB1 and CB2 receptors, GPR55 and PPAR, with AEA additionally acting at TRPV-1 (shown in grey). Dietary DHA and EPA enrichment decreases phospholipid ARA and increases phospholipid DHA and EPA, and favours production of DHA and EPA-derived endocannabinoids, whereas acute DHA and EPA treatment in vitro increases 2-AG. DHA and EPA also regulate CB1, CB2 TRPV-1 and PPAR receptor activity and levels. For detailed explanations, refer to the text
Paper: Interplay Between n-3 and n-6 Long-Chain Polyunsaturated Fatty Acids and the Endocannabinoid System in Brain Protection and Repair. Simon C. Dyall. Lipids. 2017;52(11):885-900. PMC5656721, F3
Pathway figure: Interplay in the synthesis and actions of the 2-acylglycerols and ethanolamides derived from ARA, DHA and EPA
